UMOD: pathway-derived functional interactions
Reactome functional interaction network. Organism: Homo sapiens.

- UMOD is acted on by [catalysis] B4GALNT2.